Organism: Bacillus subtilis subsp. subtilis str. 168
Source: RegPrecise 3
Regulator type: RNA regulatory element
Size: 2 genes in 2 operons
Method: comparative genomics reconstruction; positions are relative to the first gene's start codon

Regulated operons:
Operon thrZ
  Element: AATACATGCGATGAA... at -276 (score 106)
  thrZ (BSU37560): Threonyl-tRNA synthetase (EC 6.1.1.3)
Operon thrS
  Element: GACACACGTATTGAT... at -292 (score 91.5)
  thrS (BSU28950): Threonyl-tRNA synthetase (EC 6.1.1.3)

Regulon: T-box(Thr) regulon
Biological process: Amino acid metabolism
Effector: Thr-tRNA
Regulator family: RF00230
Regulog: T-box(Thr) - Bacillales
